A biochemical reaction

Equation
5-Phospho-alpha-D-ribose 1-diphosphate + 4-Hydroxybenzoate <=> 4-(beta-D-Ribofuranosyl)phenol 5'-phosphate + CO2 + Diphosphate

Compounds
  CO2 (C00011, CO2)
  Diphosphate (C00013, H4P2O7)
  5-Phospho-alpha-D-ribose 1-diphosphate (C00119, C5H13O14P3)
  4-Hydroxybenzoate (C00156, C7H6O3)
  4-(beta-D-Ribofuranosyl)phenol 5'-phosphate (C21107, C11H15O8P)

Pathways
  Folate biosynthesis (map00790)

This reaction is 5-phospho-alpha-D-ribose-1-diphosphate:4-hydroxybenzoate 5-phospho-beta-D-ribofuranosyltransferase (decarboxylating).
KEGG reaction R11102

Enzymes
  beta-ribofuranosylphenol 5'-phosphate synthase (EC 2.4.2.54)

Orthologs
  beta-ribofuranosylaminobenzene 5'-phosphate synthase (K06984)
